HOXB1: pathway-derived functional interactions
Reactome functional interaction network. Organism: Homo sapiens.

HOXB1 acts on and is inhibited (-) by [activation, inhibition, same reaction] EGR2.
HOXB1 acts on and is inhibited (-) by [activation, inhibition] HOXB3.
HOXB1 is functionally linked, without direction, to [same complex, same reaction, shared input] ASH2L, DPY30, H3-3A, H3C1, H3C15, H4C1, KDM6A, KMT2C, KMT2D, NCOA6, PAGR1, PAXIP1, POLR2A, POLR2B, POLR2C, POLR2D, POLR2E, POLR2F, POLR2G, POLR2H, POLR2I, POLR2J, POLR2K, POLR2L, RBBP5, WDR5.
HOXB1 is functionally linked, without direction, to [same complex, shared input] MAFB, MEIS1, PBX1, PKNOX1.
HOXB1 is functionally linked, without direction, to [same complex] CTCF.
HOXB1 is functionally linked, without direction, to [same reaction, shared input] EP300, NCOA3, RARA, RARG, RXRA.
HOXB1 is functionally linked, without direction, to [same reaction] PIAS2.